Tetrachlorvinphos
Chrysemys picta, Comparative Toxicogenomics Database, MeSH D013751

Interactions in context:
- Tetrachlorvinphos inhibits the reaction [[6-fluorotestosterone co-treated with Norgestrel] binds to and results in increased activity of AR protein] (PMID 33049310)
- Tetrachlorvinphos binds to and results in increased activity of ESR1 protein (PMID 33049310)
- Tetrachlorvinphos binds to and results in increased activity of THRA protein (PMID 33049310)
